L-fucose utilization

Functional roles, each with the reactions it catalyses.

Lactaldehyde reductase (EC 1.1.1.77)
  rxn01615: NAD + 1,2-Propanediol <=> NADH + H+ + L-Lactaldehyde
Lactaldehyde dehydrogenase involved in fucose or rhamnose utilization (EC 1.2.1.22)
  rxn01053: H2O + NAD + L-Lactaldehyde => NADH + 2 H+ + L-Lactate
L-fucose isomerase (EC 5.3.1.25)
  rxn02263: L-Fucose <=> L-Fuculose
L-fuculokinase (EC 2.7.1.51)
  rxn02319: ATP + L-Fuculose <=> ADP + H+ + L-Fuculose1-phosphate
L-fuculose phosphate aldolase (EC 4.1.2.17)
  rxn01620: L-Fuculose1-phosphate <=> Glycerone-phosphate + L-Lactaldehyde

Class: Carbohydrates > Monosaccharides